Caption: Alzheimer’s disease and neuronal apoptosis. Apoptosis is conducted through intrinsic and extrinsic pathways in the pathogenesis of Alzheimer’s disease. Inflammatory cytokines, such as TNFα, IL-6 and IL-1β, can trigger the neuronal apoptosis through membrane receptor or extrinsic pathway (i.e., TNFα/caspase-8/caspase-3). The intrinsic pathway of neuronal apoptosis is activated by intracellular insults including tau aggregates, mitochondrial dysfunction, endoplasmic reticulum (ER) stress, free radicals, etc. Mitochondrial cytochrome c (Cyt c) is released to initiate apoptosis signaling through the Cyto c/caspase-9/caspase-3 cascade. The pathological manifestations of Alzheimer’s disease depend on the comprehensive effect of diverse mechanisms. There is a complicated network to modulate the development of Alzheimer’s disease. The red line represents inhibitory effect. Bcl-2, B-cell lymphoma 2; IL-1β, interleukin-1β; ROS, reactive oxygen species
Paper: The functional mechanism of bone marrow-derived mesenchymal stem cells in the treatment of animal models with Alzheimer’s disease: crosstalk between autophagy and apoptosis. Chuan Qin, et al. Stem Cell Res Ther. 2022;13:90. PMC8895531, F1
Pathway figure: Functional mechanism of bone marrow-derived mesenchymal stem cells in the treatment of animal models with Alzheimer’s disease: crosstalk between autophagy and apoptosis
